Biosynthesis of ansamycins

ModelSEED model template for mycobacteria. Each reaction is followed by the functional roles that bring it into a model.

Kanosamine 6-phosphate <=> Aminofructose 6-phosphate (rxn04442; conditional)
ribose-5-phosphate + Aminofructose 6-phosphate <=> Sedoheptulose7-phosphate + Iminoerythrose 4-phosphate (rxn04443; conditional)
H2O + Phosphoenolpyruvate + Iminoerythrose 4-phosphate <=> Phosphate + AminoDAHP (rxn04444; gapfilling)
AminoDAHP <=> Phosphate + AminoDHQ (rxn04445; gapfilling)
AminoDHQ <=> H2O + AminoDHS (rxn04446; gapfilling)
AminoDHS <=> H2O + H+ + AHBA (rxn04448; conditional)
NAD + UDP-glucose <=> NADH + H+ + UDP-3-ketoglucose (rxn04447; gapfilling)
Proansamitocin => 19-Chloroproansamitocin (rxn16692; gapfilling)
20-O-Methyl-19-chloroproansamitocin => 19-Chloroproansamitocin (rxn16693; gapfilling)
Carbamoylphosphate + 20-O-Methyl-19-chloroproansamitocin <=> Phosphate + N-Demethyl-desepoxymaytansinol (rxn16694; gapfilling)
Isobutyryl-CoA + N-Demethyl-desepoxymaytansinol => CoA + N-Demethyl-desepoxyansamitocin P-3 (rxn16695; gapfilling)
N-Demethyl-desepoxyansamitocin P-3 => N-Demethylansamitocin P-3 (rxn16696; gapfilling)
S-Adenosyl-L-methionine + N-Demethylansamitocin P-3 <=> S-Adenosyl-homocysteine + H+ + C15003P3 (rxn16697; gapfilling)
Carbamoylphosphate + Ansamitocinoside P-3 <=> Phosphate + 4''-O-Carbamoyl ansamitocinoside P-3 (rxn16699; gapfilling)
Aminofructose 6-phosphate + alpha-D-Ribose 5-phosphate <=> Sedoheptulose7-phosphate + Iminoerythrose 4-phosphate (rxn15630; gapfilling)
UDP-glucose + N-Demethylansamitocin P-3 <=> UDP + H+ + Ansamitocinoside P-3 (rxn16698; gapfilling)